VPS29 (vacuolar protein sorting 29 homolog (S. cerevisiae))
Signalling relations curated in SPIKE. Organism: Homo sapiens.

Interacts with: RGS2 (IP) [PMID 16169070]; FRA10AC1 (IP) [PMID 16169070]; TBC1D5 (IP) [PMID 16713569]